Relations of Homo sapiens MAFA in PhosphoSitePlus, through Pathway Commons

MAFA has its phosphorylation controlled by GSK3A [PMID 18042454, 19407223, 23660596, 35406570]; GSK3B [PMID 18042454, 19407223, 23660596, 35406570]; MAP3K1 [PMID 11416124, 23660596, 29339498, 35406570]; MAPK1 [PMID 11416124, 23660596, 29339498, 35406570]; MAPK14 [PMID 18042454, 19407223, 23660596, 35406570].